Reaction: 3-deazaadenine (MNXM1363835) + 5-(methylsulfanyl)-alpha-D-ribose 1-phosphate (MNXM1363840) = 5'-Deoxy-5'-methylthio-3-deazaadenosine (MNXM164326) + H(+) (MNXM1) + phosphate (MNXM9)
Mass and charge balanced.
Compounds:
- 3-deazaadenine (MNXM1363835; metacycM:3-DEAZAADENINE), C6H7N4, charge 1, SMILES NC1=C2N=CNC2=CC=[NH+]1
- 5-(methylsulfanyl)-alpha-D-ribose 1-phosphate (MNXM1363840; chebi:58533), C6H11O7PS, charge -2, SMILES CSC[C@H]1O[C@H](OP(=O)([O-])[O-])[C@H](O)[C@@H]1O
- 5'-Deoxy-5'-methylthio-3-deazaadenosine (MNXM164326; sabiorkM:28250), C12H16N4O3S, charge 0, SMILES CSC[C@H]1O[C@@H](N2C=NC3=C2C=CNC3=N)[C@H](O)[C@@H]1O
- H(+) (MNXM1; mnx:PROTON), H, charge 1, SMILES [H+]
- phosphate (MNXM9; chebi:43474), HO4P, charge -2, SMILES [H]OP(=O)([O-])[O-]

The same reaction in each source database:
- SABIO-RK: 5-Methylthio-D-ribose 1-phosphate + 3-Deazaadenine = Phosphate + 5'-Deoxy-5'-(methylthio)-3-deazaadenosine
- SABIO-RK: Phosphate + 5'-Deoxy-5'-methylthio-3-deazaadenosine = 5-Methylthio-D-ribose 1-phosphate + 3-Deazaadenine

Names: S-methyl-5'-thioadenosine phosphorylase
EC numbers: 2.4.2.28 (S-methyl-5'-thioadenosine phosphorylase)
Source identifiers: SABIO-RK 12993, SABIO-RK 13000
MetaNetX MNXR131661
